Possible Homo sapiens genes, matched automatically to the figure's text: INS, CXCL12, F2, TH, PXN, VCL, APC, TAGLN2, GSN

Caption: KEGG pathway analysis of PFN‐1 and TAGLN‐2 enriched in regulation of actin cytoskeleton. TGNLN‐2 is also involved in actin polymerization therefore added additionally and highlighted with orange color
Paper: Profillin‐1 and Transgelin‐2: Actin Binding Proteins Expression in Early and Advanced Stages of Triple‐Negative Breast Cancer Receiving Neoadjuvant Chemotherapy. Moazzam Ali Shahid, et al. Cancer Rep (Hoboken). 2026 Apr;9(4). PMC13140608, F5
Pathway figure: KEGG pathway analysis of PFN‐1 and TAGLN‐2 enriched in regulation of actin cytoskeleton
